(13Z)-docosenoyl-CoA + oxidized [electron-transfer flavoprotein] + H(+) = (2E,13Z)-docosadienoyl-CoA + reduced [electron-transfer flavoprotein]
Rhea reaction RHEA:83051

Left side:
- (13Z)-docosenoyl-CoA [erucoyl-CoA(4−)]: CHEBI:74068; formula C43H72N7O17P3S, charge -4; SMILES CCCCCCCC/C=C\CCCCCCCCCCCC(=O)SCCNC(=O)CCNC(=O)[C@H](O)C(C)(C)COP(=O)([O-])OP(=O)([O-])OC[C@H]1O[C@@H](n2cnc3c(N)ncnc32)[C@H](O)[C@@H]1OP(=O)([O-])[O-]
- oxidized [electron-transfer flavoprotein]: GENERIC:10685; reactive part FAD (CHEBI:57692)
- H(+) [hydron]: CHEBI:15378; formula H, charge 1; SMILES [H+]
Right side:
- (2E,13Z)-docosadienoyl-CoA [(2E,13Z)-docosadienoyl-CoA(4−)]: CHEBI:76391; formula C43H70N7O17P3S, charge -4; SMILES CCCCCCCC/C=C\CCCCCCCCC/C=C/C(=O)SCCNC(=O)CCNC(=O)[C@H](O)C(C)(C)COP(=O)([O-])OP(=O)([O-])OC[C@H]1O[C@@H](n2cnc3c(N)ncnc32)[C@H](O)[C@@H]1OP(=O)([O-])[O-]
- reduced [electron-transfer flavoprotein]: GENERIC:10686; reactive part FADH2 (CHEBI:58307)
Reaction SMILES (left to right): CCCCCCCC/C=C\CCCCCCCCCCCC(=O)SCCNC(=O)CCNC(=O)[C@H](O)C(C)(C)COP(=O)([O-])OP(=O)([O-])OC[C@H]1O[C@@H](N2C=NC3=C2N=CN=C3N)[C@H](O)[C@@H]1OP(=O)([O-])[O-].CC1=CC2=C(C=C1C)N(C[C@H](O)[C@H](O)[C@H](O)COP(=O)([O-])OP(=O)([O-])OC[C@H]1O[C@@H](N3C=NC4=C3N=CN=C4N)[C@H](O)[C@@H]1O)C1=NC(=O)[N-]C(=O)C1=N2.[H+]>>CCCCCCCC/C=C\CCCCCCCCC/C=C/C(=O)SCCNC(=O)CCNC(=O)[C@H](O)C(C)(C)COP(=O)([O-])OP(=O)([O-])OC[C@H]1O[C@@H](N2C=NC3=C2N=CN=C3N)[C@H](O)[C@@H]1OP(=O)([O-])[O-].CC1=CC2=C(C=C1C)N(C[C@H](O)[C@H](O)[C@H](O)COP(=O)([O-])OP(=O)([O-])OC[C@H]1O[C@@H](N3C=NC4=C3N=CN=C4N)[C@H](O)[C@@H]1O)C1=C(N2)C(=O)NC(=O)N1
Status: approved, chemically balanced.
Gene Ontology function: GO:0017099 very-long-chain fatty acyl-CoA dehydrogenase activity
Specific form of: a very-long-chain 2,3-saturated fatty acyl-CoA + oxidized [electron-transfer flavoprotein] + H(+) = a very-long-chain (2E)-enoyl-CoA + reduced [electron-transfer flavoprotein] (RHEA:19181)

Enzymes curated in Swiss-Prot (10 proteins, 6 organisms):
- Bos taurus (Bovine): ACADVL, Very long-chain specific acyl-CoA dehydrogenase, mitochondrial (P48818; physiological direction left-to-right; by similarity)
- Homo sapiens (Human): ACADL, Long-chain specific acyl-CoA dehydrogenase, mitochondrial (P28330; physiological direction left-to-right; curator inference; PMID:17564966); ACADVL, Very long-chain acyl-CoA dehydrogenase, mitochondrial (P49748; physiological direction left-to-right; curator inference; PMID:17564966)
- Macaca fascicularis (Crab-eating macaque) (Cynomolgus monkey): ACADL, Long-chain specific acyl-CoA dehydrogenase, mitochondrial (Q60HI0; physiological direction left-to-right; by similarity); ACADVL, Very long-chain specific acyl-CoA dehydrogenase, mitochondrial (Q8HXY7; physiological direction left-to-right; by similarity)
- Mus musculus (Mouse): Acadvl, Very long-chain specific acyl-CoA dehydrogenase, mitochondrial (P50544; physiological direction left-to-right; by similarity); Acadl, Long-chain specific acyl-CoA dehydrogenase, mitochondrial (P51174; physiological direction left-to-right; by similarity)
- Rattus norvegicus (Rat): Acadl, Long-chain specific acyl-CoA dehydrogenase, mitochondrial (P15650; physiological direction left-to-right; by similarity); Acadvl, Very long-chain specific acyl-CoA dehydrogenase, mitochondrial (P45953; physiological direction left-to-right; by similarity)
- Sus scrofa (Pig): ACADL, Long-chain specific acyl-CoA dehydrogenase, mitochondrial (P79274; physiological direction left-to-right; by similarity)

Literature: PMID:32493774
